# Caveolin-2 (gene CAV2, UniProt Q66WT7, BMDBP02598)

Organism: Bos taurus
Type: enzyme
Specific function: May act as a scaffolding protein within caveolar membranes. Interacts directly with G-protein alpha subunits and can functionally regulate their activity. Acts as an accessory protein in conjunction with CAV1 in targeting to lipid rafts and driving caveolae formation. Positive regulator of cellular mitogenesis of the MAPK signaling pathway. Required for the insulin-stimulated nuclear translocation and activation of MAPK1 and STAT3, and the subsequent regulation of cell cycle progression (By similarity).

## Associated metabolites
L-Tyrosine